Organisms with evidence: Thauera aromatica
Source: MetaCyc
The source copy stores no step order; order and directions below are inferred from shared metabolites.

Steps:
1. phenol + ATP + H2O => phenyl phosphate + AMP + phosphate + 2 H+ (EC 2.7.1.238)
   enzyme: phenylphosphate synthase [Thauera aromatica], encoded by Tharo_2776 (A0A2R4BQP5) + Tharo_2775 (A0A2R4BQP6) + Tharo_2774 (A0A2R4BQP1)
2. phenyl phosphate + CO2 + H2O => H+ + 4-hydroxybenzoate + phosphate (EC 4.1.1.123)
   enzyme: phenyl phosphate carboxylase [Thauera aromatica], encoded by Tharo_2779 (A0A2R4BQN9) + Tharo_2777 (A0A2R4BQP3) + Tharo_2780 (A0A2R4BR37) + Tharo_2778 (A0A2R4BQV9); activated by Mg2+, K+; inhibited by oxygen
3. coenzyme A + 4-hydroxybenzoate + ATP => 4-hydroxybenzoyl-CoA + diphosphate + AMP (EC 6.2.1.27)
   enzyme: 4-hydroxybenzoate-CoA ligase [Thauera aromatica], encoded by hcl (Q9AJS8); inhibited by 4-methylsalicylate (competitive)
   enzyme: 4-hydroxybenzoate-CoA ligase [Rhodopseudomonas palustris], encoded by hbaA (RPA0669)
4. 4-hydroxybenzoyl-CoA + a reduced 2[4Fe-4s] ferredoxin + 2 H+ => benzoyl-CoA + an oxidized 2[4Fe-4s] ferredoxin + H2O (EC 1.1.7.1)
   enzyme: 4-hydroxybenzoyl-CoA reductase [Rhodopseudomonas palustris], encoded by hbaD (G3XCQ8) + hbaC (Q6NC04) + hbaB (G3XCP9)
   enzyme: 4-hydroxybenzoyl-CoA reductase [Aromatoleum aromaticum], encoded by hcrA (Q5P3F3) + hcrB (Q5P3F4) + hcrC (Q5P3F2)
   enzyme: 4-hydroxybenzoyl-CoA reductase [Thauera aromatica], encoded by hcrA (O33819) + hcrB (O33820) + hcrC (O33818); inhibited by cyanide, dithionite

Genes (15): Tharo_2776, Tharo_2775, Tharo_2774, Tharo_2779, Tharo_2777, Tharo_2780, Tharo_2778, hcl, hbaA, hbaD, hbaC, hbaB, hcrA, hcrB, hcrC

Pathway name: phenol degradation II (anaerobic)

Identifier: PHENOLDEG-PWY
Pathway class: Phenol Degradation
Part of: anaerobic aromatic compound degradation (Thauera aromatica)
Expected taxonomic range: Pseudomonadota
Key reactions: phenol kinase
References: PMID 9683649

Summary:
Thauera aromatica degrades phenol to benzoyl-CoA, which then enters the anaerobic benzoyl-CoA degradation pathway (benzoyl-CoA degradation II (anaerobic)) [PMID 9683649].
